multiple organisms: enzymatic reactions outside pathways, EC 4.2 (part 2 of 2)

Source: MetaCyc

Reactions (part 2 of 2):
- 3-(methylsulfanyl)acryloyl-CoA + 2 H2O => methanethiol + acetaldehyde + CO2 + coenzyme A (EC 4.2.1.155; RXN-12573)
   enzyme: methylthioacryloyl-CoA hydrolase [Ruegeria pomeroyi], encoded by dmdD (SPO3805)
- (2E,6E)-farnesyl diphosphate + H2O => drimenol + diphosphate (EC 4.2.3.194; RXN-11900)
   enzyme: drimenol cyclase, gene not recorded
- galactarate <=> (2S,3R)-2,3-dihydroxy-5-oxohexanedioate + H2O (EC 4.2.1.158; RXN-16458)
   enzyme: galactarate dehydratase (D-threo-forming) [Oceanobacillus iheyensis HTE831], encoded by Ob2843 (OB2843); cofactors: Mg2+
- (2E,6E)-farnesyl diphosphate => β-gurjunene + diphosphate (EC 4.2.3.-; RXN-8560)
   enzyme: β-gurjunene synthase [Abies grandis], encoded by f-γhum (O64405)
- (2E,6E)-farnesyl diphosphate => α-himachalene + diphosphate (EC 4.2.3.-; RXN-8543)
   enzyme: α-himachalene synthase [Abies grandis], encoded by f-γhum (O64405)
- D-tartrate <=> H2O + oxaloacetate (EC 4.2.1.81; D--TARTRATE-DEHYDRATASE-RXN)
   enzyme: D-tartrate dehydratase [Escherichia coli], encoded by fumB (b4122)
- (2E,6E)-farnesyl diphosphate => guaia-6,9-diene + diphosphate (EC 4.2.3.-; RXN-8557)
   enzyme: guaia-6,9-diene synthase [Abies grandis], encoded by f-δsel1 (O64404)
- (2E,6E)-farnesyl diphosphate => (-)-α-amorphene + diphosphate (EC 4.2.3.162; RXN-18789)
   enzyme: (+)-α-amorphene synthase [Abies grandis], encoded by f-γhum (O64405), f-δsel1 (O64404)
- (S)-3-hydroxy-(7Z)-tetradecenoyl-CoA <=> (2E,7Z)-tetradecenoyl-CoA + H2O (EC 4.2.1.17; RXN-17793)
   enzyme: enoyl-CoA hydratase [Escherichia coli], encoded by fadB (b3846); inhibited by iodoacetamide, tris-hydrochloride
   enzyme: enoyl-CoA hydratase [Escherichia coli], encoded by fadJ (b2341); located in cytosol
- all-trans-geranylfarnesol + H2O => 14βH-scalarane-17α-19-diol (EC 4.2.1.-; RXN-15759)
   enzyme: 14βH-scalarane-17α-19-diol synthase [Alicyclobacillus acidocaldarius], encoded by shc (Aaci_2443)
- (2Z,6E)-farnesyl diphosphate => (+)-2-epi-prezizaene + diphosphate (EC 4.2.3.-; RXN-12117)
   enzyme: (+)-2-epi-prezizaene synthase [Nicotiana tabacum], encoded by TEAS (Q40577); located in cytoplasm
- (2E,6E)-farnesyl diphosphate => (+)-α-barbatene + diphosphate (EC 4.2.3.69; RXN-8417)
   enzyme: (+)-α-barbatene synthase [Arabidopsis thaliana], encoded by AT5G44630 (At5g44630); located in cytosol
- (2E,6E)-farnesyl diphosphate => δ-cuprenene + diphosphate (EC 4.2.3.-; RXN-8431)
   enzyme: δ-cuprenene synthase [Arabidopsis thaliana], encoded by AT5G44630 (At5g44630); located in cytosol
- (13S)-HPODE => (11Z)-etheroleate + H2O (EC 4.2.1.M21; RXN-19665)
   enzyme: (11Z)-etheroleate synthase [Selaginella moellendorffii], encoded by CYP74M1 (SELMODRAFT_177485)
- (2E,6E)-farnesyl diphosphate => (+)-α-cadinene + diphosphate (EC 4.2.3.-; RXN-8589)
   enzyme: (+)-α-cadinene synthase [Abies grandis], encoded by f-δsel1 (O64404)
- a mature peptidoglycan (meso-diaminopimelate containing) => a mature peptidoglycan with (L-alanyl-γ-D-glutamyl-meso-2,6-diaminopimeloyl-D-alanine) tetrapeptide + a mature peptidoglycan strand (non-reducing terminus) (EC 4.2.2.f; RXN-17392)
   enzyme: peptidoglycan lytic endotransglycosylase [Escherichia coli], encoded by mltB (b2701); located in outer membrane (sensu Gram-negative Bacteria), periplasm (sensu Gram-negative Bacteria)
   enzyme: peptidoglycan lytic endotransglycosylase [Escherichia coli], encoded by mltD (b0211); located in outer membrane (sensu Gram-negative Bacteria), inner membrane (sensu Gram-negative Bacteria)
   enzyme: peptidoglycan lytic endotransglycosylase [Escherichia coli], encoded by mltC (b2963); located in periplasm (sensu Gram-negative Bacteria), outer membrane (sensu Gram-negative Bacteria)
   enzyme: peptidoglycan lytic endotransglycosylase [Escherichia coli], encoded by slt (b4392); located in cell wall (sensu Gram-negative Bacteria), periplasm (sensu Gram-negative Bacteria), membrane
   enzyme: peptidoglycan lytic endotransglycosylase [Escherichia coli], encoded by emtA (b1193); located in outer membrane (sensu Gram-negative Bacteria)
- (2E)-dec-2-enoyl-CoA + H2O => (3R)-hydroxydecanoyl-CoA (EC 4.2.1.119; RXN-14805)
   enzyme: trans--2-enoyl-CoA hydratase 2 [Saccharomyces cerevisiae], encoded by FOX2 (YKR009C)
- (2E,6E)-farnesyl diphosphate => cyclosativene + diphosphate (EC 4.2.3.-; RXN-8573)
   enzyme: cyclosativene synthase [Picea abies], encoded by TPS-Lon (Q675L0)
   enzyme: cyclosativene synthase [Abies grandis], encoded by f-γhum (O64405)
- (2E,6E)-farnesyl diphosphate => (Z,E)-germacrene B + diphosphate (EC 4.2.3.-; RXN-8554)
   enzyme: (Z,E)-germacrene B synthase [Abies grandis], encoded by f-δsel1 (O64404), f-γhum (O64405)
- 1-hydroxyneurosporene + H2O => 1,1'-dihydroxy-neurosporene (EC 4.2.1.131; RXN-12723)
   enzyme: 1-hydroxyneurosporene hydratase [Rubrivivax gelatinosus], encoded by crtC (P95619)
- all-trans-geranylfarnesol + H2O => monocyclic sesterterpenediol (EC 4.2.1.-; RXN-15756)
   enzyme: monocyclic sesterterpenediol synthase [Alicyclobacillus acidocaldarius], encoded by shc (Aaci_2443)
- (2E,6E)-farnesyl diphosphate => α-chamigrene + diphosphate (EC 4.2.3.-; RXN-8428)
   enzyme: α-chamigrene synthase [Arabidopsis thaliana], encoded by AT5G44630 (At5g44630); located in cytosol
- 13(S)-HPOTE => etherolenate + H2O (EC 4.2.1.M18; RXN-19662)
   enzyme: etherolenate synthase [Allium sativum], encoded by CYP74D (Q2WE96)
- (2E,6E)-farnesyl diphosphate => α-ylangene + diphosphate (EC 4.2.3.-; RXN-8603)
   enzyme: α-ylangene synthase [Abies grandis], encoded by f-δsel1 (O64404), f-γhum (O64405)
- methylglyoxal + H2O => (R)-lactate + H+ (EC 4.2.1.130; GLYOXIII-RXN)
   enzyme: glyoxalase [Escherichia coli], encoded by hchA (b1967); inhibited by Cu2+, 5,5'-dithio-bis-2-nitrobenzoate, p-hydroxymercuribenzoate, Zn2+, N-ethylmaleimide; located in cytosol
   enzyme: glyoxalase III [Escherichia coli], encoded by yhbO (b3153); located in cytosol
- (2E,6E)-farnesyl diphosphate => α-zingiberene + diphosphate (EC 4.2.3.65; RXN-8425)
   enzyme: α-zingiberene synthase [Zea mays], encoded by TPS10 (Q2NM15)
   enzyme: α-zingiberene synthase [Arabidopsis thaliana], encoded by AT5G44630 (At5g44630); located in cytosol
- a homogalacturonan => a homogalacturonan + an unsaturated pectate trisaccharide (EC 4.2.2.22; 4.2.2.22-RXN)
   enzyme: pectate trisaccharide-lyase [Thermotoga maritima], encoded by pelA (TM_0433); cofactors: Ca2+
- (2E,6E)-farnesyl diphosphate => (+)-cubenene + diphosphate (EC 4.2.3.63; RXN-11905)
   enzyme: (+)-cubenene synthase, gene not recorded
- (2E,6E)-farnesyl diphosphate + H2O => intermedeol + diphosphate (EC 4.2.3.-; RXN-13399)
   enzyme: intermedeol synthase, gene not recorded (protein selina-4,11-diene / intermedeol synthase)
   enzyme: enzyme [Vitis vinifera], encoded by PNSeInt
- (2E,6E)-farnesyl diphosphate + H2O => valerianol + diphosphate (EC 4.2.3.204; RXN-20455)
   enzyme: valerianol synthase [Camellia sinensis], encoded by TPS8 (A0A167V661)
   enzyme: valerianol synthase [Camellia hiemalis], encoded by TPS1 (A0A348AUV5)
- geranyl diphosphate => (+)-β-pinene + diphosphate (EC 4.2.3.122; RXN-8564)
   enzyme: (+)-β-pinene synthase [Picea abies], encoded by TPS-Pin (Q675L3)
- geranyl diphosphate => γ-terpinene + diphosphate (EC 4.2.3.114; RXN-8547)
   enzyme: γ-terpinene synthase [Abies grandis], encoded by f-δsel1 (O64404)
   enzyme: γ-terpinene synthase [Picea abies], encoded by TPS-Car (Q84SM8)
- a methyl-esterified homogalacturonan => a methyl-esterified homogalacturonan + an oligosaccharide with 4-deoxy-6-O-methyl-α-D-galact-4-enuronate end (EC 4.2.2.10; RXN-19781)
   enzyme: pectin lyase [Aspergillus niger], encoded by pelD (P22864), pelA (Q01172)
   enzyme: pectin lyase [Clostridium thermocellum], encoded by Cthe_0640 (A3DD46)
- (2E,6E)-farnesyl diphosphate => diphosphate + (+)-isoitalicene (EC 4.2.3.-; RXN-13373)
   enzyme: isoitalicene synthase [Vitis vinifera], encoded by VvPNbCur (E5GAG1)
- (2E,6E)-farnesyl diphosphate => β-himachalene + diphosphate (EC 4.2.3.-; RXN-8544)
   enzyme: β-himachalene synthase [Abies grandis], encoded by f-γhum (O64405)
- (S)-3-hydroxy-(5Z)-dodecenoyl-CoA <=> (2E,5Z)-dodecenoyl-CoA + H2O (EC 4.2.1.74; RXN-17797)
   enzyme: enoyl-CoA hydratase [Escherichia coli], encoded by fadJ (b2341); located in cytosol
   enzyme: enoyl-CoA hydratase [Escherichia coli], encoded by fadB (b3846); inhibited by tris-hydrochloride, iodoacetamide
- (2E,6E)-farnesyl diphosphate => (+)-thujopsene + diphosphate (EC 4.2.3.79; RXN-8418)
   enzyme: (+)-thujopsene synthase [Arabidopsis thaliana], encoded by AT5G44630 (At5g44630); located in cytosol
- (2E,6E)-farnesyl diphosphate + H2O => 8-epi-cedrol + diphosphate (EC 4.2.3.39; RXN-10004)
   enzyme: epicedrol synthase [Artemisia annua], encoded by ECS1 (Q9LLR9); cofactors: Mg2+
- (2E,6E)-farnesyl diphosphate => longicyclene + diphosphate (EC 4.2.3.-; RXN-8558)
   enzyme: longicyclene synthase [Picea abies], encoded by TPS-Lon (Q675L0)
   enzyme: longicyclene synthase [Abies grandis], encoded by f-γhum (O64405)
- 13(S)-HPOTE => (11Z)-etherolenate + H2O (EC 4.2.1.M21; RXN-19666)
   enzyme: (11Z)-etherolenate synthase [Selaginella moellendorffii], encoded by CYP74M1 (SELMODRAFT_177485)
- (2E,6E)-farnesyl diphosphate => aristolochene + diphosphate (EC 4.2.3.9; ARISTOLOCHENE-SYNTHASE-RXN)
   enzyme: aristolochene synthase [Penicillium roqueforti], encoded by ARI1 (Q03471); cofactors: Mg2+
- a nascent peptidoglycan (meso-DAP containing) => a mature peptidoglycan with (L-alanyl-γ-D-glutamyl-meso-2,6-diaminopimeloyl-D-alanine) tetrapeptide + a nascent peptidoglycan (meso-DAP containing) with GlcNAc terminus (EC 4.2.2.f; RXN-17393)
   enzyme: endolytic murein transglycosylase [Escherichia coli], encoded by mltG (b1097); located in periplasm (sensu Gram-negative Bacteria), inner membrane (sensu Gram-negative Bacteria)
- D-sedoheptulose 7-phosphate => 2-epi-valiolone + phosphate (EC 4.2.3.155; RXN-17373)
   enzyme: 2-epi-valiolone synthase [Actinosynnema mirum], encoded by Amir_2000; cofactors: NAD+, Co2+
- (2E,6E)-farnesyl diphosphate => seli-3,7(11)-diene + diphosphate (EC 4.2.3.-; RXN-8555)
   enzyme: seli-3,7(11)-diene synthase [Abies grandis], encoded by f-δsel1 (O64404)
- 13(S)-HPOTE => (ω5Z)-etherolenate + H2O (EC 4.2.1.M20; RXN-19663)
   enzyme: (ω5Z)-etherolenate synthase [Ranunculus acris], encoded by CYP74Q1 (A0A0D4L589)
- (2E,6E)-farnesyl diphosphate => (-)-α-gurjunene + diphosphate (EC 4.2.3.72; RXN-11910)
   enzyme: α-gurjunene synthase, gene not recorded; cofactors: Mg2+
- (2E,6E)-farnesyl diphosphate + H2O => longiborneol + diphosphate (EC 4.2.3.-; RXN-8571)
   enzyme: longiborneol synthase [Picea abies], encoded by TPS-Lon (Q675L0)
- propionitrile + H2O => propionamide (EC 4.2.1.84; RXN-14725)
   enzyme: propionitrile hydratase, gene not recorded (protein nitrile hydratase α subunit + nitrile hydratase β subunit)
   enzyme: propionitrile hydratase [Pseudomonas chlororaphis], encoded by nthB (P27763) + nthA (P27764)
   enzyme: nitrile hydratase, encoded by nthB, nthA
- (2E,6E)-farnesyl diphosphate => (-)-α-cuprenene + diphosphate (EC 4.2.3.95; RXN-8426)
   enzyme: α-cuprenene synthase [Arabidopsis thaliana], encoded by AT5G44630 (At5g44630); located in cytosol
- geranylgeranyl diphosphate => elisabethatriene + diphosphate (EC 4.2.3.41; RXN-10630)
   enzyme: elisabethatriene synthase, gene not recorded; cofactors: Mg2+
- a DNA containing an apurinic/apyrimidinic site => a 3'-terminal unsaturated sugar + a 5'-phospho-[DNA] + H+ (EC 4.2.99.18; 4.2.99.18-RXN)
   enzyme: DNA-AP site lyase [Escherichia coli], encoded by nei (b0714), nth (b1633); located in cytosol
- trans-4-hydroxy-L-proline => (S)-1-pyrroline-5-carboxylate + H2O + H+ (EC 4.2.1.172; RXN-18502)
   enzyme: trans-4-hydroxy-L-proline dehydratase [Clostridioides difficile 630], encoded by t4LhypD (Q180C6)
- (2Z,6E)-farnesyl diphosphate => (-)-γ-cadinene + diphosphate (EC 4.2.3.62; RXN-11906)
   enzyme: (-)-γ-cadinene synthase, gene not recorded; cofactors: Mg2+
- (2E,6E)-farnesyl diphosphate => eudesma-4,11-diene + diphosphate (EC 4.2.3.-; RXN-13409)
   enzyme: selina-4,11-diene synthase, gene not recorded (protein selina-4,11-diene / intermedeol synthase)
   enzyme: enzyme [Vitis vinifera], encoded by PNSeInt
- (2E,6E)-farnesyl diphosphate => sesquithujene + diphosphate (EC 4.2.3.102; RXN-12838)
   enzyme: sesquithujene synthase, gene not recorded
   enzyme: sesquithujene synthase [Vitis vinifera], encoded by PNSesq
- (2E,6E)-farnesyl diphosphate => sesquisabinene + diphosphate (EC 4.2.3.-; RXN-8622)
   enzyme: sesquisabinene synthase [Zea mays], encoded by TPS10 (Q2NM15)
- (2E,6E)-farnesyl diphosphate => (+)-sativene + diphosphate (EC 4.2.3.129; RXN-8601)
   enzyme: sativene synthase [Abies grandis], encoded by f-γhum (O64405)
- (2E,6E)-farnesyl diphosphate => α-cubebene + diphosphate (EC 4.2.3.-; RXN-8548)
   enzyme: α-cubebene synthase [Abies grandis], encoded by f-γhum (O64405)
- (S)-3-hydroxy-(11Z)-octadecenoyl-CoA <=> (2E,11Z)-octadecenoyl-CoA + H2O (EC 4.2.1.17; RXN-17785)
   enzyme: enoyl-CoA hydratase [Escherichia coli], encoded by fadB (b3846); inhibited by iodoacetamide, tris-hydrochloride
   enzyme: enoyl-CoA hydratase [Escherichia coli], encoded by fadJ (b2341); located in cytosol
- glyoxal + H2O => glycolate + H+ (EC 4.2.1.-; RXN0-7173)
   enzyme: glyoxalase III [Escherichia coli], encoded by yajL (b0424); inhibited by Zn2+; located in cytosol
   enzyme: glyoxalase III [Escherichia coli], encoded by elbB (b3209); located in cytosol
- (2E,6E)-farnesyl diphosphate => β-acoradiene + diphosphate (EC 4.2.3.-; RXN-8423)
   enzyme: β-acoradiene synthase [Arabidopsis thaliana], encoded by AT5G44630 (At5g44630); located in cytosol
- (-)-ent-copalyl diphosphate => ent-pimara--9(11),15-diene + diphosphate (EC 4.2.3.31; RXN-9299)
   enzyme: ent-pimara-9(11),15-diene synthase [Streptomyces sp. KO-3988], encoded by ORF3 (Q5KSN4); activated by Mg2+ (allosteric)
- a homogalacturonan => a homogalacturonan + an unsaturated pectate oligosaccharide (EC 4.2.2.2; 4.2.2.2-RXN)
   enzyme: pectate lyase [Aspergillus niger], encoded by plyA (Q9C2Z0); cofactors: Ca2+
   enzyme: pectate lyase [Dickeya dadantii], encoded by pelA (Dda3937_03370); cofactors: Ca2+; inhibited by Zn2+, EDTA, salicylate, (-)-epicatechin
   enzyme: pectate lyase [Dickeya dadantii], encoded by pelE (Dda3937_03371); cofactors: Ca2+; inhibited by salicylate, (-)-epicatechin, Zn2+, EDTA
   enzyme: pectate lyase [Dickeya dadantii], encoded by pelC (Q59420); cofactors: Ca2+; inhibited by Zn2+, salicylate, (-)-epicatechin, EDTA
- (2E,6E)-farnesyl diphosphate => γ-himachalene + diphosphate (EC 4.2.3.-; RXN-8545)
   enzyme: γ-himachalene synthase [Abies grandis], encoded by f-γhum (O64405)
- an aliphatic nitrile + H2O => a primary aliphatic amide (EC 4.2.1.84; NITRILE-HYDRATASE-RXN)
   enzyme: aliphatic nitrile hydratase [Pseudomonas chlororaphis], encoded by nthB (P27763) + nthA (P27764); cofactors: Fe2+
- (2E,6E)-farnesyl diphosphate => isobazzanene + diphosphate (EC 4.2.3.-; RXN-8419)
   enzyme: isobazzanene synthase [Arabidopsis thaliana], encoded by AT5G44630 (At5g44630); located in cytosol
- carbonic acid <=> H2O + CO2 (EC 4.2.1.1; CARBODEHYDRAT-RXN)
   enzyme: carbonic anhydrase [Homo sapiens], encoded by CA1 (P00915); located in extracellular space, cytoplasm
